Tricarboxylic acid cycle in Prochlorococcus marinus (strain SARG / CCMP1375 / SS120)

Class: Carbohydrate metabolism

Sub-pathway: (S)-malate from fumarate
Step 1 of 1: Fumarate hydratase class II, gene fumC (Pro_1620), UniProt Q7VA47, EC 4.2.1.2
  (S)-malate = fumarate + H2O [RHEA:12460]
  Location: Cytoplasm
  Function: Involved in the TCA cycle. Catalyzes the stereospecific interconversion of fumarate to L-malate.
  Evidence for the pathway: by sequence model

Sub-pathway: oxaloacetate from (S)-malate (quinone route)
Step 1 of 1: Probable malate:quinone oxidoreductase, gene mqo (Pro_0418), UniProt Q7VDF8, EC 1.1.5.4
  (S)-malate + a quinone = a quinol + oxaloacetate [RHEA:46012]
  Cofactors: FAD
  Evidence for the pathway: by sequence model
